Pathway: L-histidine biosynthesis
Organism: Nocardioides sp. (strain ATCC BAA-499 / JS614)

Class: Amino-acid biosynthesis

Sub-pathway: L-histidine from 5-phospho-alpha-D-ribose 1-diphosphate
Step 2 of 9: Phosphoribosyl-ATP pyrophosphatase, gene hisE (Noca_2451), UniProt A1SJH0, EC 3.6.1.31
  1-(5-phospho-beta-D-ribosyl)-ATP + H2O = 1-(5-phospho-beta-D-ribosyl)-5'-AMP + diphosphate + H(+) [RHEA:22828]
  Location: Cytoplasm
  Evidence for the pathway: by sequence model
Step 3 of 9: Phosphoribosyl-AMP cyclohydrolase, gene hisI (Noca_3032), UniProt A1SL49, EC 3.5.4.19
  1-(5-phospho-beta-D-ribosyl)-5'-AMP + H2O = 1-(5-phospho-beta-D-ribosyl)-5-[(5-phospho-beta-D-ribosylamino)methylideneamino]imidazole-4-carboxamide [RHEA:20049]
  Cofactors: Mg(2+), Zn(2+)
  Location: Cytoplasm
  Evidence for the pathway: by sequence model
Step 4 of 9: 1-(5-phosphoribosyl)-5-[(5-phosphoribosylamino)methylideneamino] imidazole-4-carboxamide isomerase, gene hisA (Noca_3040), UniProt A1SL57, EC 5.3.1.16
  1-(5-phospho-beta-D-ribosyl)-5-[(5-phospho-beta-D-ribosylamino)methylideneamino]imidazole-4-carboxamide = 5-[(5-phospho-1-deoxy-D-ribulos-1-ylimino)methylamino]-1-(5-phospho-beta-D-ribosyl)imidazole-4-carboxamide [RHEA:15469]
  Location: Cytoplasm
  Evidence for the pathway: by sequence model
Step 5 of 9: Imidazole glycerol phosphate synthase subunit HisF, gene hisF (Noca_3039), UniProt A1SL56, EC 4.3.2.10
  5-[(5-phospho-1-deoxy-D-ribulos-1-ylimino)methylamino]-1-(5-phospho-beta-D-ribosyl)imidazole-4-carboxamide + L-glutamine = D-erythro-1-(imidazol-4-yl)glycerol 3-phosphate + 5-amino-1-(5-phospho-beta-D-ribosyl)imidazole-4-carboxamide + L-glutamate + H(+) [RHEA:24793]
  Location: Cytoplasm
  Evidence for the pathway: by sequence model
Step 6 of 9: Imidazoleglycerol-phosphate dehydratase, gene hisB (Noca_3043), UniProt A1SL60, EC 4.2.1.19
  D-erythro-1-(imidazol-4-yl)glycerol 3-phosphate = 3-(imidazol-4-yl)-2-oxopropyl phosphate + H2O [RHEA:11040]
  Location: Cytoplasm
  Evidence for the pathway: by sequence model
